Organism: Homo sapiens
Source: PhosphoSitePlus regulatory sites

Modified sites with a known effect (1):
- S98 phosphorylation: LVKDRRPsKEVEAVV | function: protein degradation; molecular association, regulation; intracellular localization | protein binding: IPO11 (disrupted) | PMID 36185355

Protein: RPRM (reprimo, TP53 dependent G2 arrest mediator homolog)
Protein type: Membrane protein, integral
UniProt: Q9NS64
